MNXR168606: reaction in the MetaNetX namespace

Reaction: (R)-carnitine + an acyl-CoA = CoA + an O-acyl-(R)-carnitine
Not balanced or not checked.
Compounds:
- (R)-carnitine (MNXM1105737; chebi:16347), C7H15NO3, charge 0, SMILES C[N+](C)(C)C[C@H](O)CC(=O)[O-]
- an acyl-CoA (MNXM729257; chebi:58342), C22H31N7O17P3S*, charge -4, SMILES [*]C(=O)SCCNC(=O)CCNC(=O)[C@H](O)C(C)(C)COP(=O)([O-])OP(=O)([O-])OC[C@H]1O[C@@H](N2C=NC3=C2N=CN=C3N)[C@H](O)[C@@H]1OP(=O)([O-])[O-]
- CoA (MNXM727276; chebi:57287), C21H32N7O16P3S, charge -4, SMILES CC(C)(COP(=O)([O-])OP(=O)([O-])OC[C@H]1O[C@@H](N2C=NC3=C2N=CN=C3N)[C@H](O)[C@@H]1OP(=O)([O-])[O-])[C@@H](O)C(=O)NCCC(=O)NCCS
- an O-acyl-(R)-carnitine (MNXM727535; chebi:75659), C8H14NO4*, charge 0, SMILES [*]C(=O)O[C@H](CC(=O)[O-])C[N+](C)(C)C

The same reaction in each source database:
- Rhea 45068: (R)-carnitine + an acyl-CoA = an O-acyl-(R)-carnitine + CoA
